MNXR193494: reaction in the MetaNetX namespace

Reaction: dTDP-beta-L-rhamnose (MNXM1106112) + alpha-D-Gal-(1->3)-alpha-D-GlcNAc-di-trans,octa-cis-undecaprenyl diphosphate (MNXM1368527) = alpha-L-Rha-(1->2)-alpha-D-Gal-(1->3)-alpha-D-GlcNAc-PP-Und (MNXM1132528) + dTDP (MNXM152) + H(+) (MNXM1)
Mass and charge balanced.
EC numbers: 2.4.1

The same reaction in each source database:
- MetaCyc RXN-21884: dTDP-beta-L-rhamnose + alpha-D-Gal-(1->3)-alpha-D-GlcNAc-PP-Und => dTDP + alpha-L-Rha-(1->2)-alpha-D-Gal-(1->3)-alpha-D-GlcNAc-PP-Und + H+
